Propamocarb
KEGG compound C18885

Properties
Formula: C9H20N2O2
Exact mass: 188.1525
Mol weight: 188.27

Classification
Pesticides > Pesticides > Fungicides > Carbamate fungicides

Cross-references
CAS: 24579-73-5
PubChem: 124489557
ChEBI: 82033
